Organism: Xylella fastidiosa (strain M12)

Sub-pathway: 3-deoxy-D-manno-octulosonate from D-ribulose 5-phosphate
Step 2 of 3: 2-dehydro-3-deoxyphosphooctonate aldolase, gene kdsA (Xfasm12_0615), UniProt B0U657, EC 2.5.1.55
  D-arabinose 5-phosphate + phosphoenolpyruvate + H2O = 3-deoxy-alpha-D-manno-2-octulosonate-8-phosphate + phosphate [RHEA:14053]
  Location: Cytoplasm
  Evidence for the pathway: by sequence model

Pathway: 3-deoxy-D-manno-octulosonate biosynthesis (carbohydrate biosynthesis) in Xylella fastidiosa (strain M12).
